Drug: Ephedrine hydrochloride (JP19/USP)
KEGG drug D01386

## Properties
Formula: C10H15NO. HCl
Exact mass: 201.0920
Mol weight: 201.69

## Efficacy
Antitussive, Bronchodilator, Adrenergic receptor agonist

## Targets
ADRA1
ADRA2
ADRB

## Pathways of the targets
Calcium signaling pathway (hsa04020)
Neuroactive ligand-receptor interaction (hsa04080)
Adrenergic signaling in cardiomyocytes (hsa04261)
Vascular smooth muscle contraction (hsa04270)
Salivary secretion (hsa04970)

## Class
Cardiovascular agent
DG01703  Cardiotonic
DG01702  Phenethylamine cardiotonic
DG01456  Adrenergic receptor agonist
Respiratory system agent
DG03282  Ephedrine-containing preparation

## Classification
Anatomical Therapeutic Chemical (ATC) classification > C CARDIOVASCULAR SYSTEM > C01 CARDIAC THERAPY > C01C CARDIAC STIMULANTS EXCL. CARDIAC GLYCOSIDES > C01CA Adrenergic and dopaminergic agents > C01CA26 Ephedrine
Anatomical Therapeutic Chemical (ATC) classification > R RESPIRATORY SYSTEM > R01 NASAL PREPARATIONS > R01A DECONGESTANTS AND OTHER NASAL PREPARATIONS FOR TOPICAL USE > R01AA Sympathomimetics, plain > R01AA03 Ephedrine
Anatomical Therapeutic Chemical (ATC) classification > R RESPIRATORY SYSTEM > R01 NASAL PREPARATIONS > R01A DECONGESTANTS AND OTHER NASAL PREPARATIONS FOR TOPICAL USE > R01AB Sympathomimetics, combinations excl. corticosteroids > R01AB05 Ephedrine
Anatomical Therapeutic Chemical (ATC) classification > R RESPIRATORY SYSTEM > R03 DRUGS FOR OBSTRUCTIVE AIRWAY DISEASES > R03C ADRENERGICS FOR SYSTEMIC USE > R03CA Alpha- and beta-adrenoreceptor agonists > R03CA02 Ephedrine
Anatomical Therapeutic Chemical (ATC) classification > S SENSORY ORGANS > S01 OPHTHALMOLOGICALS > S01F MYDRIATICS AND CYCLOPLEGICS > S01FB Sympathomimetics excl. antiglaucoma preparations > S01FB02 Ephedrine
Therapeutic category of drugs in Japan > 2  Agents affecting individual organs > 21  Cardiovascular agents > 211  Cardiotonics > 2118  Alkaloids
Therapeutic category of drugs in Japan > 2  Agents affecting individual organs > 22  Respiratory organ agents > 222  Antitussives > 2221  Ephedrines and Ephedra herbs
Risk category of Japanese OTC drugs > Second-class OTC drugs > Inorganic and organic chemicals > Ephedrine
Drug groups > Cardiovascular agent > DG01703  Cardiotonic > DG01702  Phenethylamine cardiotonic > DG00227  Ephedrine
Drug groups > Cardiovascular agent > DG01456  Adrenergic receptor agonist > DG00227  Ephedrine
Drug groups > Respiratory system agent > DG03282  Ephedrine-containing preparation > DG00227  Ephedrine
Target-based classification of drugs > G Protein-coupled receptors > Rhodopsin family > Adrenaline > ADRA1
Target-based classification of drugs > G Protein-coupled receptors > Rhodopsin family > Adrenaline > ADRA2
Target-based classification of drugs > G Protein-coupled receptors > Rhodopsin family > Adrenaline > ADRB
Drugs listed in the Japanese Pharmacopoeia > Chemicals
Rx-to-OTC switch list in the USA [br08315.html]

## Comment
Phenethylamine derivative
Therapeutic category: 2118 2221
ATC code: C01CA26 R01AA03 R01AB05 R03CA02 S01FB02
Chemical structure group: DG00227
Product (DG00227): D01386<JP> D04018<US>

## Cross-references
CAS: 50-98-6
PubChem: 7848449
ChEBI: 31541
LigandBox: D01386
J-GLOBAL: J231.451G
